periplasmic protein disulfide isomerase I (reduced) (cpd15447) in ModelSEED biochemistry

formula X, charge 0, mass 1.0

Synonyms: protein disulfide isomerase I (reduced)

BiGG dsbard

Consumed in:
- 2 H+ [inside] + periplasmic protein disulfide isomerase I (reduced) [outside] + Ubiquinone-8 [inside] <=> periplasmic protein disulfide isomerase I (oxidized) [outside] + Ubiquinol-8 [inside] (rxn08366)
- 2 H+ [inside] + periplasmic protein disulfide isomerase I (reduced) [outside] + Menaquinone 8 [inside] <=> periplasmic protein disulfide isomerase I (oxidized) [outside] + Menaquinol 8 [inside] (rxn08367)